FBXO5
Type: protein
Organism: Homo sapiens
Identifier: Q9UKT4
Protein name: F-box only protein 5

Targets:
- FBXO5 down-regulates ANAPC7 by binding. PMID 11751633
- FBXO5 down-regulates FZR1 by ubiquitination. PMID 11751633